Alox12b (MGI:MGI:1274782)
Organism: Mus musculus
Type: Gene Ontology causal activity model

Annotated activities:
- Alox12b has arachidonate 12(S)-lipoxygenase activity [direct assay: PMID 10100631]